# CLP1+PCF11
Organism: Homo sapiens
Identifier: complex of O94913_Q92989

Regulation collected from pathway and interaction resources:
Binding partners, no direction known: CPSF6+NUDT21 [SPIKE; PMID 20211174]

Intercellular roles and location: intracellular